Small molecule natural products in human nasal/oral microbiota
Small molecule natural products in human nasal/oral microbiota. Colin Charles Barber, et al. J Ind Microbiol Biotechnol. 2021 Apr;48(3-4):kuab010. PMC8210680, F3

(a) Proposed reutericyclin A (20) biosynthetic pathway. Deacylation to produce mutanocyclin (23) is also shown. Domain abbreviations: A, adenylation; C, condensation; KS, ketosynthase; T, thiolation; TE, thioesterase. (b) Structures of the congeners reutericyclin B and C.
